The Campylobacter jejuni Major Outer Membrane Porin (MomP) Family (TC 1.B.31)

Transporter Classification Database family. Class 1: Channels/Pores; subclass 1.B: β-Barrel Porins. Superfamily: Outer Membrane Pore-forming Protein I (OMPP-I) Superfamily.

Campylobacter jejuni MomP is a trimeric, β -sheet-type porin of 424 aas that packs with different lattice types when reconstituted with lipids. The protein can exist as the native trimer or as a stable monomer, depending in the concentration of sodium dodecyl sulfate. It serves several physiological functions: (1) in the structural organization of the outer membrane, (2) as an adhesin, and (3) as a porin. The monomeric and trimeric porins exhibit similar single channel conductances with the same cation selectivities and the same sensitivities to voltage when reconstituted in an artificial lipid bilayer. A second homologue of MomP with 88% identity to the first one has been sequenced (gbAL139077).

The transport reaction catalyzed by the C. jejuni MomP is:

solutes (out) solutes (periplasm)